Simplified diagram of the mammalian target of rapamycin (mTOR) signaling pathway and its relationship with autophagy and apoptosis
Management of lymphangioleiomyomatosis. Angelo M. Taveira-DaSilva, et al. F1000Prime Rep. 2014;6:116. PMC4251421, F2

Tuberous sclerosis complex (TSC)1/2 integrates multiple signals to control cell size and proliferation. TSC1/2 regulates mammalian target of rapamycin (mTOR) complex 1 mTORC1 negatively through its actions on Rheb. Activation of mTORC1 leads to protein translation, cell growth and proliferation. mTORC1 is a major regulator of autophagy. Blockade of mTORC1 by sirolimus augments autophagy, leading to increased cell survival. This effect can be inhibited by hydroxychloroquine. mTOR complex 2 (mTORC2) regulates the actin cytoskeleton through Rho GTPases, which affect cell migration, morphogenesis and apoptosis. Simvastatin reduces Rheb and Rho activities and promotes apoptosis. Combined therapy with sirolimus, hydroxychloroquine or simvastatin may act synergically to inhibit lymphangioleiomyomatosis (LAM) cell growth and promote apoptosis.Abbreviations: Akt, protein kinase B; mTOR, mammalian target of rapamycin; mTORC1, mTOR complex 1; mTORC2, mTOR complex 2; Rac, small GTPase binding protein of the Rho family; Rheb, Ras homolog enriched in brain; S6K1, S6 kinase 1; 4E-BP1, factor 4E binding protein 1; TSC, tuberous sclerosis complex.

Text mining of the figure suggests these Homo sapiens genes: TSC1, TSC2, RHEB, RHO
